EC 2.5.1.161: S-adenosyl-L-methionine:NAD(+) aminocarboxypropyltransferase

Reaction catalysed:
- S-adenosyl-L-methionine + NAD(+) = (4aR,7S)-2-(adenosyl(5')diphospho(5)ribosyl)-7-amino-4-carbamoyl-4a,5,6,7-tetrahydro-2H-cyclopenta[c]pyridine-7-carboxylate + S-methyl-5'-thioadenosine + 2 H(+)
Comments:
- The enzyme, isolated from the bacterium Streptomyces sp. NCIMB40513, participates in the biosynthesis of the monoterpene alkaloids altemicidin, (sulfonamide-N)(L-isoleucyl)altemicidin (SB-203207) and SB-203208.
- The enzyme catalyzes a pyridoxal phosphate-dependent [3+2]-annulation reaction between S-adenosyl-L-methionine (SAM) and NAD(+).
- It transfers an aminocarboxypropyl group that combines with the pyridinium moiety of NAD(+) to create a pentacyclic ring, forming a 6-azatetrahydroindane scaffold.
Class: Transferases (EC 2.-.-.-) > Transferring alkyl or aryl groups, other than methyl groups (EC 2.5.-.-) > Transferring alkyl or aryl groups, other than methyl groups (EC 2.5.1.-)
Rhea reactions: S-adenosyl-L-methionine + NAD(+) = (4aR,7S)-2-(adenosyl(5')diphospho(5)ribosyl)-7-amino-4-carbamoyl-4a,5,6,7-tetrahydro-2H-cyclopenta[c]pyridine-7-carboxylate + S-methyl-5'-thioadenosine + 2 H(+) (RHEA:82307)
Cofactors recorded on its proteins: pyridoxal 5'-phosphate (1)
Pathways recorded on its proteins:
- Antibiotic biosynthesis (1)

Swiss-Prot proteins (1 in 1 organisms):
- Streptomyces sp: sbzP (P0DY52)
